Ligand: VEGFC
Organism: Homo sapiens
Protein name: Vascular endothelial growth factor C

Receptors in cell-cell communication lists:
1. FLT4 (Vascular endothelial growth factor receptor 3): listed by Baccin 2019 (via LIANA), CellCall (via LIANA), CellChatDB (via LIANA), CellChatDB v2, CellPhoneDB v5, CellTalkDB, Cellinker (via LIANA), ConnectomeDB2025, EMBRACE (via LIANA), Guide to Pharmacology (via LIANA), HPMR (via LIANA), ICELLNET (via LIANA), ICELLNET v2, Kirouac 2010 (via LIANA), LRdb, NicheNet v1, NicheNet v2, OmniPath ligrecextra, Pavlicev 2017, Qiao 2014, Ramilowski 2015, connectomeDB2020, iTALK; VEGF signalling; secreted signaling; KEGG: hsa04370; Signaling by Vascular endothelial growth factor; ligand-receptor; Growth factor: VEGF family; secreted ligand; literature supported; stimulation; growth factor; PMID 16633338, 16336962, 11532940, 12881528, 8700872, 16530705, 27159393, 8617204, 12810700, 24798152, 23878260, 9435229
2. KDR (Vascular endothelial growth factor receptor 2): listed by Baccin 2019 (via LIANA), CellCall (via LIANA), CellChatDB (via LIANA), CellChatDB v2, CellPhoneDB v5, CellTalkDB, Cellinker (via LIANA), ConnectomeDB2025, EMBRACE (via LIANA), Guide to Pharmacology (via LIANA), ICELLNET (via LIANA), ICELLNET v2, LRdb, NicheNet v1, NicheNet v2, OmniPath ligrecextra, Pavlicev 2017, Qiao 2014, Ramilowski 2015, Raredon 2019, connectomeDB2020, iTALK; VEGF signalling; secreted signaling; KEGG: hsa04370; Signaling by Vascular endothelial growth factor; ligand-receptor; Growth factor: VEGF family; secreted ligand; literature supported; stimulation; growth factor; VEGF; PMID 16633338, 11181169, 8612600, 11332691, 8617204, 12810700, 20145116, 9435229
3. NRP2 (Neuropilin-2): listed by Baccin 2019 (via LIANA), CellTalkDB, Cellinker (via LIANA), ConnectomeDB2025, EMBRACE (via LIANA), ICELLNET (via LIANA), ICELLNET v2, LIANA consensus, LRdb, NicheNet v1, NicheNet v2, OmniPath ligrecextra, Qiao 2014, Ramilowski 2015, Raredon 2019, connectomeDB2020, iTALK; Growth factor; secreted ligand; literature supported; stimulation; growth factor; VEGF; PMID 16621967, 8612600, 16816121, 25752543
4. VIPR2 (Vasoactive intestinal polypeptide receptor 2): listed by Cellinker (via LIANA), EMBRACE (via LIANA), HPMR (via LIANA), LIANA consensus, LRdb, NicheNet v1, NicheNet v2, OmniPath ligrecextra, Ramilowski 2015, connectomeDB2020, iTALK; secreted ligand; literature supported; stimulation; growth factor; PMID 12881528
5. ITGA9 (Integrin alpha-9): listed by CellTalkDB, ConnectomeDB2025, EMBRACE (via LIANA), LIANA consensus, LRdb, OmniPath ligrecextra, Qiao 2014, Ramilowski 2015, iTALK; inferred from the human pair; putative; growth factor; PMID 15590642
6. ITGB1 (Integrin beta-1): listed by CellTalkDB, ConnectomeDB2025, EMBRACE (via LIANA), LIANA consensus, LRdb, OmniPath ligrecextra, Qiao 2014, Ramilowski 2015, iTALK; inferred from the human pair; putative; growth factor; PMID 15590642
7. FLT1 (Vascular endothelial growth factor receptor 1): listed by CellCall (via LIANA), CellTalkDB, EMBRACE (via LIANA), LIANA consensus, LRdb, OmniPath ligrecextra, Ramilowski 2015, iTALK; putative; stimulation; growth factor; PMID 32196115
8. LYVE1 (Lymphatic vessel endothelial hyaluronic acid receptor 1): listed by CellTalkDB, EMBRACE (via LIANA), LIANA consensus, LRdb, OmniPath ligrecextra, Ramilowski 2015, iTALK; putative; growth factor; PMID 32196115
9. FLT4+KDR: listed by CellChatDB (via LIANA), CellChatDB v2, LIANA consensus; VEGF signalling; secreted signaling; PMID 16633338
10. CCBE1 (Collagen and calcium-binding EGF domain-containing protein 1): listed by CellTalkDB, LIANA consensus; PMID 27159393
11. NRP1 (Neuropilin-1): listed by NicheNet v1, Qiao 2014; predicted